Testosterone (made or released through HSD17B3)
Organism: Homo sapiens

Receptors in cell-cell communication lists:
1. AR (Androgen receptor): listed by CellChatDB v2, CellPhoneDB v5; Testosterone signalling; non-protein signaling; Signaling by Steroids; ligand-receptor